Ligand: GNF-5837
Type: synthetic organic

Targets:
neurotrophic receptor tyrosine kinase 1 [NTRK1] (inhibitor, inhibition, family selective; pIC50 8.0; human; PMID 24900443)
neurotrophic receptor tyrosine kinase 2 [NTRK2] (inhibitor, inhibition, family selective; pIC50 8.1; human; PMID 24900443)
neurotrophic receptor tyrosine kinase 3 [NTRK3] (inhibitor, inhibition, family selective; pIC50 8.1; human; PMID 24900443)